RIN2: innate immunity interactions
Curated in InnateDB. Organism: Homo sapiens.

- RIN2 interacts with ELAVL1 (physical association; RIN2 rna). anti bait coimmunoprecipitation, epithelial cell, cervical cell line, PMID 19322201